Oryzalexin S biosynthesis
Oryza sativa pathway, WikiPathways WP2210
Classified as: diterpenoid biosynthetic pathway; obsolete plant cell

In rice diterpenoid phytoalexins are produced in response to exogenously applied elicitors. Oryzalexin S is one of those phytoalexin.

Interactions:
- [Momilactone Biosynthesis] -> syn-copalyl diphosphate
- syn-copalyl diphosphate -> stemar-13-ene + Diphosphate (catalysed by EC:4.2.3.33)
- stemar-13-ene -> oryzalexin S
- EC:4.2.3.33 is linked to LOC_Os11g28530 (KS8/DTC2/stemar-13-ene synthase) (KSL8)

Genes and proteins (1): KSL8

Metabolites: Diphosphate, syn-copalyl diphosphate, stemar-13-ene, oryzalexin S

Linked pathways: Momilactone Biosynthesis
Notes on components:
- LOC_Os11g28530 (KS8/DTC2/stemar-13-ene synthase) (KSL8): terpene synthase, putative, expressed//stemar-13-ene synthase activity//lyase activity//metabolic process//diterpene phytoalexin metabolic process//ent-kaurene synthase
- EC:4.2.3.33: stemar-13-ene synthase
Literature for components:
- LOC_Os11g28530 (KS8/DTC2/stemar-13-ene synthase) (KSL8): PMID 15280039
- EC:4.2.3.33: PMID 15280039
References:
- Toyomasu T (2008) Recent advances regarding diterpene cyclase genes in higher plants and fungi. Biosci Biotechnol Biochem. PMID 18460786
- Nemoto T et al. (2007) Promoter analysis of the rice stemar-13-ene synthase gene OsDTC2, which is involved in the biosynthesis of the phytoalexin oryzalexin S. Biochim Biophys Acta. PMID 17961759
- Otomo K et al. (2004) Biological functions of ent- and syn-copalyl diphosphate synthases in rice: key enzymes for the branch point of gibberellin and phytoalexin biosynthesis. Plant J. PMID 15341631
- Nemoto T et al. (2004) Stemar-13-ene synthase, a diterpene cyclase involved in the biosynthesis of the phytoalexin oryzalexin S in rice. FEBS Lett. PMID 15280039
- Mohan RS et al. (1996) Biosynthesis of cyclic diterpene hydrocarbons in rice cell suspensions: conversion of 9,10-syn-labda-8(17),13-dienyl diphosphate to 9beta-pimara-7,15-diene and stemar-13-ene. Arch Biochem Biophys. PMID 8651702